Crown root development

Organism: Oryza sativa
Source: Plant Reactome R-OSA-9030680

Part of: Root structure development
Sub-pathways:
- Crown root initiation (followed by: Crown root emergence)
- Crown root emergence

In rice, the crown root primordium originates
from the innermost ground meristem cells adjacent to
the peripheral cylinder of vascular bundles in the stem
(Itoh et al. 2005). ARL1/CRL1, encoding a LOB-domain transcription factor, is a specific regulator of crown roots (Inukai et al. 2005).
PMID: 26307379, 20978084, 21481033, 31369175, 27108205, 26398683, 18538315, 21736653

Steps, following the curated links (steps without a link are placed after those that make their inputs):

Reaction 1: Expression of CRL6
CRL6 encodes a member of the chromodomain helicase DNA‐binding (CHD) family protein that contributes to the regulation of meristem cell differentiation duringcrown root development and is transactivated by CRL1 (Lavarenne et al., 2019).
Outputs: CRL6 (Os07g0497100)
Compartment: nucleoplasm
PMID: 31369175, 27108205

Reaction 2: Expression of IAA6
OsIAA6 is a member of the Aux/IAA family that might be involved in the process of post‐embryonic root formation in rice (Lavarenne et al., 2019).
Outputs: OsIAA6
Compartment: nucleoplasm
Activated by: CRL6 (Os07g0497100)
PMID: 31369175

Reaction 3: Expression of WOX11
WUSCHEL RELATED HOMEOBOX 11 (WOX11) plays an important role in controlling the shoot tiller angle and crown root formation in rice. In shoots, WOX11 expression could be induced by gravistimulation via an auxin-dependent manner, and it acts downstream of LAZY1 (Zhu et al., 2021, and Zhang et al., 2018). WOX11 was also found to be expressed in emerging crown roots and later in cell division regions of the root meristem, and its expression is induced by exogenous auxin and/or cytokinin. Loss-of-function mutation of WOX11 caused a reduction in the number and the growth rate of crown roots, whereas overexpression of the gene induced precocious crown root growth and dramatically increased the root biomass by producing crown roots at the upper stem nodes and the base of florets (Zhao et al., 2009). The expressions of auxin and cytokinin-responsive genes were affected in WOX11 overexpression and RNA interference transgenic plants. WOX11 directly represses a type-A cytokinin-responsive regulator gene and regulates cell proliferation during crown root development. The WOX11 promoter has binding sites for the OsHOX1 AND OsHOX 28 form dimers. OsHOX1 AND OsHOX 28 form dimers, and then the complex will likely work as a repressor.
Outputs: WOX11
Compartment: nucleoplasm
Activated by: OsIAA6
PMID: 31369175, 33067639, 19258439, 29915152

Reaction 4: Expression of IAA23
OsIAA23 is positively regulated by WOX11 and negatively regulates basal FSM promoter activity as well as the activation of FSM by CRL1. OsIAA23 acts on the organization of the crown root meristem by modulating the expression of FSM in response to CRL1 (Lavarenne et al., 2019).
Outputs: IAA23
Compartment: nucleoplasm
Activated by: WOX11
PMID: 31369175

Reaction 5: Expression of FSM
OsIAA23 is positively regulated by WOX11 and negatively regulates basal FSM promoter activity as well as the activation of FSM by CRL1. OsIAA23 acts on the organization of the crown root meristem by modulating the expression of FSM in response to CRL1 (Lavarenne et al., 2019).
FSM encodes a putative ortholog of Arabidopsis FASCIATA1 (FAS1) that corresponds to the p150 subunit of chromatin assembly factor-1 (CAF-1). FSM is expressed patchily in tissues with actively dividing cells, suggesting a tight association of FSM with specific cell-cycle phases. Mutant fsm plants exhibited aberrant root cell lineages suggesting defects in RAM maintenance and cellular organization in roots, caused by a deregulation of cell‐cycle progression and disorganization in the quiescent center (Abe et al., 2008).
Outputs: FSM
Compartment: nucleoplasm
Negative regulators: IAA23
PMID: 31369175

Reaction 6: Expression of QHB
QHB (Quiescent-center-specific homeobox) encodes an HD homologous to WUS and specifically expressed in the Quiescent Center (QC) cells. QHB may function to identify the QC as the organizing center and prohibit the differentiation of the neighboring initial cells of the root apical meristem, in the same way as WUS does in the shoot apical meristem. QHB is expressed early during root formation in the QC, and its expression is dependent on CRL1/ARL1 during crown root formation (Inukai et al., 2005). QHB is positively regulated by FSM and is part of gene regulatory cascade required for crown root devlopment (Lavarenne et al., 2019).
Outputs: QHB
Compartment: nucleoplasm
Activated by: ARL1 (CRL1) | FSM
PMID: 31369175

Participating genes (sub-pathways included) (12): CRL1, FSM, IAA6, Os01g0797600, Os07g0497100, Q0D3I7, Q0D8V3, Q2HWG4, Q69VE0, Q6H4V4, Q6YVX7, Q8W0F1